Kinetic measurements of one enzymatic reaction
Homo sapiens: taurochenodeoxycholate 6alpha-hydroxylase (EC 1.14.14.57), CYP3A4 (P08684). Source: Influence of lipophilicity on the interactions of hydroxy stilbenes with cytochrome P450 3A4 (PMID 15369802).
  - forward direction; rate law Michaelis-Menten; pH 7.4, 37 °C; kcat 0.048 s^-1, kcat/Km(Resveratroloside) 580 M^-1 s^-1, Vmax 3e-13 ± 2.167e-14 mol/s, concentration(unknown compound) 4.67e-08 M, concentration(Resveratroloside) 5e-06 to 0.00015 M, Km(Resveratroloside) 7e-05 ± 1.1e-05 M

Reaction: H+ + NADPH + O2 + Resveratroloside <-> H2O + NADP+ + Trihydroxystilbene-4'-O-beta-D-glucopyranoside (SABIO-RK)